Protein: CDH2 (cadherin 2)
Species: Homo sapiens
Database: PhosphoSitePlus regulatory sites
Protein type: Cell adhesion; Membrane protein, integral; Motility/polarity/chemotaxis
UniProt: P19022

Modified sites with a known effect (2):
- S788 phosphorylation: EDQDYDLsQLQQPDT | function: molecular association, regulation; enzymatic activity, inhibited | process: cell adhesion, induced | protein binding: CTNND1 (disrupted) | note: inhibits RhoA activity | PMID 38127465
- Y860 phosphorylation: DSLLVFDyEGSGSTA | domain CADH_Y-type_LIR | function: molecular association, regulation | protein binding: CTNNB1 (disrupted) | PMID 16371504
